Reaction: NADP(+) (MNXM5) + (2R,3S)-catechin (MNXM734430) = (2R,3S,4S)-leucocyanidin (MNXM727079) + NADPH (MNXM738702)
Not balanced or not checked.
Compounds:
- NADP(+) (MNXM5; chebi:58349), C21H25N7O17P3, charge -3, SMILES NC(=O)C1=CC=C[N+]([C@@H]2O[C@H](COP(=O)([O-])OP(=O)([O-])OC[C@H]3O[C@@H](N4C=NC5=C4N=CN=C5N)[C@H](OP(=O)([O-])[O-])[C@@H]3O)[C@@H](O)[C@H]2O)=C1
- (2R,3S)-catechin (MNXM734430; chebi:15600), C15H14O6, charge 0, SMILES OC1=CC2=C(C[C@H](O)[C@@H](C3=CC(O)=C(O)C=C3)O2)C(O)=C1
- (2R,3S,4S)-leucocyanidin (MNXM727079; chebi:11412), C15H14O7, charge 0, SMILES OC1=CC(O)=C2C(=C1)O[C@H](C1=CC(O)=C(O)C=C1)[C@@H](O)[C@H]2O
- NADPH (MNXM738702; chebi:57783), C21H26N7O17P3, charge -4, SMILES NC(=O)C1=CN([C@@H]2O[C@H](COP(=O)([O-])OP(=O)([O-])OC[C@H]3O[C@@H](N4C=NC5=C4N=CN=C5N)[C@H](OP(=O)([O-])[O-])[C@@H]3O)[C@@H](O)[C@H]2O)C=CC1

The same reaction in each source database:
- ModelSEED: NADPH + Resivit = NADP + Cianidanol

Names: RXN-1484; reac_668

Source identifiers: ModelSEED rxn30794
MetaNetX MNXR179418
